A compound

Properties:
  Formula: C29H27N3O3
  Exact mass: 465.2052
  Mol weight: 465.543

This compound is S9947.
KEGG compound C13771
Also called: 2'-(Benzyloxycarbonylaminomethyl)biphenyl-2-carboxylic acid 2-(2-pyridyl)ethylamide

Cross-references:
  PubChem: 854017
  ChEBI: 34965
  NIKKAJI: J1.677.522C
